MNXR143087: Vanadium(IV) exchange

Reaction: vanadium(4+) (MNXM148556) [side 1] = vanadium(4+) (MNXM148556) [side 2]
Mass and charge balanced. Transport between compartments.
Compounds:
- vanadium(4+) (MNXM148556; chebi:33002), V, charge 4, SMILES [V+4]

The same reaction in each source database:
- BiGG EX_v4_e (Vanadium(IV) exchange): Vanadium(IV) [model boundary] = Vanadium(IV) [extracellular]
